Pathway figure: Leptin–melanocortin pathway in obesity-induced hypertension
Paper: Control of Metabolic and Cardiovascular Function by the Leptin–Brain Melanocortin Pathway. Jussara M. do Carmo, et al. IUBMB Life. ;65(8):692-698. PMC4077663, F3

Caption: Leptin–melanocortin pathway in obesity-induced hypertension. Schematic representation of the interactions of obesity, leptin and melanocortin system. LRs, leptin receptors; (±), stimulation or attenuation; POMC, pro-opiomelanocortin; α-MSH, alpha melanocyte-stimulating hormone; MC4R, melanocortin-4 receptor; ARC, arcuate nucleus of the hypothalamus; PVN, paraventricular nucleus of the hypothalamus; LH, lateral hypothalamus; NTS, nucleus of the tractus solitarius; cAMP, cyclic adenosine monophosphate; BP, blood pressure; HR, heart rate. [Color figure can be viewed in the online issue, which is available at wileyonlinelibrary.com.]
